Milnacipran
Mus musculus, Comparative Toxicogenomics Database, MeSH D000078764

Milnacipran results in increased expression of mRNA:
- Hcrtr1, Hcrtr2, Hdc, Hrh1 (PMID 21157932)
